Ulk4 mouse PMID:35522199
GO-CAM causal activity model. Organism: Mus musculus.

Activities:
1. activity of Ulk4 [mutant phenotype: PMID 35522199]
   occurs in: pyramidal neuron [PMID 35522199]
   is causally upstream of or within dendritic spine development [mutant phenotype: PMID 35522199]

2. activity of Ulk4 [mutant phenotype: PMID 35522199]
   is causally upstream of or within cognition [mutant phenotype: PMID 35522199]

3. activity of Ulk4 [mutant phenotype: PMID 35522199]
   is causally upstream of or within phosphatidylinositol 3-kinase/protein kinase B signal transduction [mutant phenotype: PMID 35522199]

4. activity of Ulk4 [mutant phenotype: PMID 35522199]
   is causally upstream of or within memory [mutant phenotype: PMID 35522199]

5. activity of Ulk4 [mutant phenotype: PMID 35522199]
   is causally upstream of or within sensory perception [mutant phenotype: PMID 35522199]

6. activity of Ulk4 [mutant phenotype: PMID 35522199]
   is causally upstream of or within regulation of signal transduction [mutant phenotype: PMID 35522199]

7. activity of Ulk4 [mutant phenotype: PMID 35522199]
   is causally upstream of or within regulation of protein-containing complex assembly [mutant phenotype: PMID 35522199]

Gene products: Ulk4